Pancreatic islet cells
Organism: Homo sapiens
Source: UniProt tissue, tissue

Members (3):
1. DOC2B, UNC13A, ZBED6